Organism: Homo sapiens
Source: KEGG-PC, pathway

Members (16):
AOX1, CD38, ENPP1, NADK, NADSYN1, NAMPT, NAPRT, NMNAT3, NMRK1, NNMT, NNT, NT5C, NUDT12, PNP, Q6PJ22, QPRT

Category: Nicotinate and nicotinamide metabolism